Equation: codeine + NADP(+) = codeinone + NADPH + H(+)
Left side:
- codeine [codeine(1+)]: CHEBI:57871; formula C18H22NO3, charge 1; SMILES COc1ccc2c3c1O[C@H]1[C@@H](O)C=C[C@H]4[C@@H](C2)[NH+](C)CC[C@@]341
- NADP(+) [NADP(3−)]: CHEBI:58349; formula C21H25N7O17P3, charge -3; SMILES NC(=O)c1ccc[n+]([C@@H]2O[C@H](COP(=O)([O-])OP(=O)([O-])OC[C@H]3O[C@@H](n4cnc5c(N)ncnc54)[C@H](OP(=O)([O-])[O-])[C@@H]3O)[C@@H](O)[C@H]2O)c1
Right side:
- codeinone [codeinone(1+)]: CHEBI:58473; formula C18H20NO3, charge 1; SMILES COc1ccc2c3c1O[C@H]1C(=O)C=C[C@H]4[C@@H](C2)[NH+](C)CC[C@]314
- NADPH [NADPH(4−)]: CHEBI:57783; formula C21H26N7O17P3, charge -4; SMILES NC(=O)C1=CN([C@@H]2O[C@H](COP(=O)([O-])OP(=O)([O-])OC[C@H]3O[C@@H](n4cnc5c(N)ncnc54)[C@H](OP(=O)([O-])[O-])[C@@H]3O)[C@@H](O)[C@H]2O)C=CC1
- H(+) [hydron]: CHEBI:15378; formula H, charge 1; SMILES [H+]
Reaction SMILES (left to right): [H][C@]12/C=C\[C@H](O)[C@@H]3OC4=C5C(=CC=C4OC)C[C@H]1[NH+](C)CC[C@]532.NC(=O)C1=CC=C[N+]([C@@H]2O[C@H](COP(=O)([O-])OP(=O)([O-])OC[C@H]3O[C@@H](N4C=NC5=C4N=CN=C5N)[C@H](OP(=O)([O-])[O-])[C@@H]3O)[C@@H](O)[C@H]2O)=C1>>[H][C@@]12C=CC(=O)[C@@H]3OC4=C(OC)/C=C/C5=C\4[C@@]31CC[NH+](C)[C@@H]2C5.NC(=O)C1=CN([C@@H]2O[C@H](COP(=O)([O-])OP(=O)([O-])OC[C@H]3O[C@@H](N4C=NC5=C4N=CN=C5N)[C@H](OP(=O)([O-])[O-])[C@@H]3O)[C@@H](O)[C@H]2O)C=CC1.[H+]
Status: approved, chemically balanced.

Enzymes curated in Swiss-Prot (5 proteins, 1 organisms):
- Papaver somniferum (Opium poppy): COR1.5 (B9VRJ2; physiological direction left-to-right and right-to-left; experimental; PMID:22098111, PMID:29779229); COR1.4 (Q9SQ67; physiological direction left-to-right and right-to-left; experimental; PMID:10417697, PMID:22098111, PMID:29779229); COR1.3 (Q9SQ68; physiological direction left-to-right and right-to-left; experimental; PMID:10417697, PMID:22098111, PMID:29779229); COR1.2 (Q9SQ69; physiological direction left-to-right and right-to-left; experimental; PMID:10417697, PMID:22098111, PMID:29779229); COR1.1 (Q9SQ70; physiological direction left-to-right and right-to-left; experimental; PMID:10417697, PMID:22098111, PMID:29779229)

Literature: PMID:10417697, PMID:7588736, PMID:29779229

Enzyme classification: EC 1.1.1.247, codeinone reductase (NADPH)
Gene Ontology function: GO:0047036 codeinone reductase (NADPH) activity
Cross-references: MetaCyc 1.1.1.247-RXN; KEGG R05124
Rhea entry RHEA:19209.
